Lunularic acid
KEGG compound C10268

## Properties
- Formula: C15H14O4
- Exact mass: 258.0892
- Mol weight: 258.27

## Classification
- Lipids > PK  Polyketides > PK13 Aromatic polyketides > PK1309 Diphenyl ethers, biphenyls, dibenzyls and stilbenes
- Phytochemical compounds > Shikimate / acetate-malonate pathway derived compounds > Stilbenoids > Bibenzyls

## Cross-references
- CAS: 23255-59-6
- PubChem: 12454
- ChEBI: 6567
- LIPIDMAPS: LMPK13090038
- KNApSAcK: C00000212
- NIKKAJI: J16.766E
